Glucosyl-acyl-sphinganines (cpd36512) in ModelSEED biochemistry

formula C25H48NO8R, charge 0; SMILES *C(=O)N[C@@H](CO[C@@H]1O[C@H](CO)[C@@H](O)[C@H](O)[C@H]1O)[C@H](O)CCCCCCCCCCCCCCC

Synonyms: GlcCer(d18:0); a beta-D-glucosyl-N-acylsphinganine; a dihydroglucosylceramide; a glucosylceramide (I); an N-acyl-beta-D-glucosyl-(1<->1')-sphinganine; an N-acyl-beta-D-glucosyl-sphinganine; beta-D-glucosyl-(1<->1')-dihydroceramide

MetaCyc Glucosyl-acyl-sphinganines; ChEBI 82919

Formed in:
- UDP-glucose + CPD3DJ-82 <=> UDP + H+ + Glucosyl-acyl-sphinganines (rxn43727, EC 2.4.1.80)
- CPD3DJ-82 + O-Glucosylsterols <=> Sterols + Glucosyl-acyl-sphinganines (rxn47727)
- UDP-glucose + an N-acylsphinganine <=> UDP + H+ + Glucosyl-acyl-sphinganines (rxn51715)
Consumed in:
- O2 + 2 H+ + 2 FERROCYTOCHROME-B5 + Glucosyl-acyl-sphinganines <=> 2 H2O + Glucocerebroside + 2 FERRICYTOCHROME-B5 (rxn44415, EC 1.14.19.17)